Organism: Burkholderia sp. 383
Source: RegPrecise 3
Regulator type: Transcription factor
Regulation mode: activator (repressor)
Size: 1 genes in 1 operons
Method: comparative genomics reconstruction; positions are relative to the first gene's start codon

Regulated operons:
Operon copZ
  Site: ACCTTCCCACCGTGGCAAGCT at -64 (score 5.8)
  copZ (Bcep18194_A6338): Copper chaperone

Regulon: CueR regulon
Biological process: Copper resistance
Effector: Copper ion, (Cu+)
Regulator family: MerR
Regulator locus tag: Bcep18194_A5545
Regulog: CueR - Burkholderia
